Category: Other;SLC;SLC24
Organism: Homo sapiens
Source: Almen2009, classes

Members (5):
1. SLC24A1, SLC24A2, SLC24A3, SLC24A5, SLC8B1